pantothenate and coenzyme A biosynthesis
GO-CAM causal activity model. Organism: Saccharomyces cerevisiae S288C.

Activities:
1. N(1)-acetylpolyamine oxidase activity, enabled by FMS1 [automatically integrated combinatorial: GO_REF:0000123]
   water + dioxygen + spermine(4+) => hydrogen peroxide + 3-aminopropanal + spermidine(3+) [GO_REF:0000123]
   occurs in: cytosol [GO_REF:0000123]
   part of: coenzyme A biosynthetic process [GO_REF:0000123]
2. aldehyde dehydrogenase (NAD+) activity, enabled by ALD3 [automatically integrated combinatorial: GO_REF:0000123]
   3-aminopropanal + NAD(1-) + water => beta-alanine zwitterion + NADH(2-) [GO_REF:0000123]
   occurs in: cytosol [GO_REF:0000123]
   part of: coenzyme A biosynthetic process
3. aldehyde dehydrogenase (NAD+) activity, enabled by ALD2 [automatically integrated combinatorial: GO_REF:0000123]
   water + 3-aminopropanal + NAD(1-) => NADH(2-) + beta-alanine zwitterion [GO_REF:0000123]
   occurs in: cytosol [GO_REF:0000123]
   part of: coenzyme A biosynthetic process [GO_REF:0000123]
4. 3-methyl-2-oxobutanoate hydroxymethyltransferase activity, enabled by ECM31 [automatically integrated combinatorial: GO_REF:0000123]
   3-methyl-2-oxobutanoate + water + 5,10-methylenetetrahydrofolic acid => 2-dehydropantoate + chemical entity [GO_REF:0000123]
   occurs in: cytosol [GO_REF:0000123]
   part of: coenzyme A biosynthetic process [GO_REF:0000123]
5. 2-dehydropantoate 2-reductase activity, enabled by PAN5 [automatically integrated combinatorial: GO_REF:0000123]
   2-dehydropantoate + hydron + NADPH(4-) => (R)-pantoate + NADP(3-) [GO_REF:0000123]
   occurs in: cytosol [GO_REF:0000123]
   part of: coenzyme A biosynthetic process [GO_REF:0000123]
6. pantoate-beta-alanine ligase activity, enabled by PAN6 [automatically integrated combinatorial: GO_REF:0000123]
   (R)-pantoate + ATP(4-) + beta-alanine zwitterion => hydron + (R)-pantothenate + diphosphoric acid + adenosine 5'-monophosphate(2-) [GO_REF:0000123]
   occurs in: cytosol [GO_REF:0000123]
   part of: coenzyme A biosynthetic process [GO_REF:0000123]
7. pantothenate kinase activity, enabled by CAB1 [automatically integrated combinatorial: GO_REF:0000123]
   (R)-pantothenate + ATP(4-) => (R)-4'-phosphonatopantothenate(3-) + hydron + ADP(3-) [GO_REF:0000123]
   occurs in: cytosol [GO_REF:0000123]
   part of: coenzyme A biosynthetic process [GO_REF:0000123]
8. phosphopantothenate--cysteine ligase activity, enabled by CAB2 [automatically integrated combinatorial: GO_REF:0000123]
   (R)-4'-phosphonatopantothenate(3-) + L-cysteine zwitterion + CTP(4-) => hydron + diphosphoric acid + N-[(R)-4-phosphonatopantothenoyl]-L-cysteinate(3-) + cytidine 5'-monophosphate(2-) [GO_REF:0000123]
   occurs in: cytosol [GO_REF:0000123]
   part of: coenzyme A biosynthetic process [GO_REF:0000123]
9. phosphopantothenoylcysteine decarboxylase activity, enabled by SIS2 [automatically integrated combinatorial: GO_REF:0000123]
   N-[(R)-4-phosphonatopantothenoyl]-L-cysteinate(3-) + hydron => D-pantetheine 4'-phosphate(2-) + carbon dioxide [GO_REF:0000123]
   occurs in: cytosol [GO_REF:0000123]
   part of: coenzyme A biosynthetic process [GO_REF:0000123]
10. phosphopantothenoylcysteine decarboxylase activity, enabled by VHS3 [automatically integrated combinatorial: GO_REF:0000123]
   N-[(R)-4-phosphonatopantothenoyl]-L-cysteinate(3-) + hydron => D-pantetheine 4'-phosphate(2-) + carbon dioxide [GO_REF:0000123]
   occurs in: cytosol [GO_REF:0000123]
   part of: coenzyme A biosynthetic process [GO_REF:0000123]
11. phosphopantothenoylcysteine decarboxylase activity, enabled by CAB3 [automatically integrated combinatorial: GO_REF:0000123]
   hydron + N-[(R)-4-phosphonatopantothenoyl]-L-cysteinate(3-) => carbon dioxide + D-pantetheine 4'-phosphate(2-) [GO_REF:0000123]
   occurs in: cytosol [GO_REF:0000123]
   part of: coenzyme A biosynthetic process [GO_REF:0000123]
12. pantetheine-phosphate adenylyltransferase activity, enabled by CAB4 [automatically integrated combinatorial: GO_REF:0000123]
   hydron + ATP(4-) + D-pantetheine 4'-phosphate(2-) => diphosphoric acid + 3'-dephospho-CoA(2-) [GO_REF:0000123]
   occurs in: cytosol [GO_REF:0000123]
   part of: coenzyme A biosynthetic process [GO_REF:0000123]
13. dephospho-CoA kinase activity, enabled by CAB5 [automatically integrated combinatorial: GO_REF:0000123]
   ATP(4-) + 3'-dephospho-CoA(2-) => hydron + ADP(3-) + coenzyme A(4-) [GO_REF:0000123]
   occurs in: cytosol [GO_REF:0000123]
   part of: coenzyme A biosynthetic process [GO_REF:0000123]

Gene products: ALD2, ALD3, CAB1, CAB2, CAB3, CAB4, CAB5, ECM31, FMS1, PAN5, PAN6, SIS2, VHS3